A KEGG ortholog group

## Pathways
  Autophagy - yeast (map04138)

## Functional classification
  KEGG Orthology (KO) > Brite Hierarchies > Protein families: metabolism > Protein kinases
  Enzymes > 2. Transferases > 2.7  Transferring phosphorus-containing groups > 2.7.11  Protein-serine/threonine kinases > 2.7.11.1  non-specific serine/threonine protein kinase
  Protein kinases > Serine/threonine kinases: Other > Other

The ortholog described above: serine/threonine-protein kinase ELM1
KEGG ortholog K16314
Symbol: ELM1
EC: 2.7.11.1

## Genes in model organisms
  Saccharomyces cerevisiae (budding yeast): ELM1

## Cross-references
  COG: COG0515

## References
  Blacketer MJ et al. Regulation of dimorphism in Saccharomyces cerevisiae: involvement of the novel protein kinase homolog Elm1p and protein phosphatase 2A. Mol Cell Biol 13:5567-81 (1993) PMID:8395007
